Transcription factor: ECD (ecdysoneless cell cycle regulator)
Species: Homo sapiens
Database: OmniPath curated transcription factor targets

Targets, with the resources that list them (1):
- GCGR (glucagon receptor): TRRUST; PMID 22908259
